dimethylsulfoniopropanoate biosynthesis I (Wollastonia)

Organisms with evidence: Wollastonia biflora
Source: PlantCyc 17.0

Reaction steps:
1. S-adenosyl-L-methionine + L-methionine => S-adenosyl-L-homocysteine + S-methyl-L-methionine (EC 2.1.1.12; METHIONINE-S-METHYLTRANSFERASE-RXN)
   enzyme: methionine S-methyltransferase [Arabidopsis thaliana], encoded by AT5G49810; evidence: PMID 12692340. Note: The enzyme is unique to plants.
   enzyme: methionine S-methyltransferase [Wollastonia biflora], encoded by G-10870; located in cytosol; evidence: PMID 7673218. Note: methionine S-methyltransferase was purified 620-fold to apparent homogeneity from leaves of Wedelia biflora. The enzyme is a tetramer of 115-kDa subunits. Kinetic analysis of substrate interaction and product inhibition patterns indicated an Ordered Bi Bi mechanism, with S-adenosylmethionine the first reactant to bind and S-adenosylhomocysteine the last product to be released. Tests with different substrates indicated that a free carboxyl group was required for enzyme activity, and that a free amino group was not.
2. S-methyl-L-methionine + a 2-oxo carboxylate + H+ => dimethyl(3-oxopropyl)sulfanium + CO2 + a proteinogenic amino acid (RXN-9759)
   no enzyme is linked to this step in the database
3. dimethyl(3-oxopropyl)sulfanium + H2O + NAD+ => dimethylsulfoniopropanoate + NADH + 2 H+ (EC 1.2.1.8; RXN-9758)
   enzyme: dimethylsulfoniopropionate dehydrogenase [Wollastonia biflora], gene not recorded; inhibited by 1-propanal (competitive), 4-aminobutanal (competitive), dimethyl(3-oxopropyl)sulfanium (competitive); located in chloroplast stroma; evidence: PMID 12226341, 8990271. Note: dimethylsulfoniopropionate dehydrogenase activity was demonstrated in cell extracts of Wedelia biflora, and was located in the chloroplast stroma. The enzyme could use either NAD+ or NADP+, but had a strong preference for the former. The enzyme was characterized from dialyzed stromal extracts, and its activity increasedg with pH up to 8.5. Higher pH values were not tested because of the instability of 3-dimethylsulfoniopropionaldehyde. The enzyme was subject to substrate inhibition by 3-dimethylsulfoniopropionaldehyde and related aldehydes. Antibodies raised against the enzyme cross-reacted with plant betaine aldehyde dehydrogenase enzymes. A different study demonstrated that betaine aldehyde dehdrogenase from Amaranthus caudatus leaves was able to catalyze the conversion of 3-dimethylsulfoniopropionaldehyde to DMSP. As a matter of fact, 3-dimethylsulfoniopropionaldehyde was a better substrate for that enzyme than betaine aldehyde. Until the enzyme is purified, it can not be excluded that the two enzymes are one.

Genes (2): AT5G49810, G-10870

Identifier: PWY-6054
Pathway class: Dimethylsulfoniopropanoate Biosynthesis
Expected taxonomic range: Viridiplantae
References: PMID 8029347, 15181109, 17068264, 12450799, 12223879, 7659747, 12226341

Summary:
General Background Dimethylsulfoniopropionate (DMSP) is an osmolyte of many marine algae and certain plants [PMID 15181109]. In marine phytoplankton DMSP is also used as a predator deterrent and an antioxidant [PMID 17068264]. Biological degradation of DMSP is the main source for dimethyl sulfide (DMS) in the marine environment [PMID 12450799] (see dimethylsulfoniopropanoate degradation I (cleavage)). The degradation of DMSP to DMS and subsequent exchange of DMS across the ocean-atmosphere boundary is the main natural source of sulfur to the atmosphere. The flux of DMS from the ocean to the atmosphere is estimated at about 1.5 x 10(13) g of sulfur annually. Once in the atmosphere, DMS plays a major part in cloud formation and potentially in climate regulation. About This Pathway The biosynthetic pathway for DMSP in the green plant Wedelia biflora starts with the methylation of L-methionine to S-methyl-L-methionine [PMID 8029347] by the cytosolic enzyme methionine S-methyltransferase, and continues with conversion to 3-dimethylsulfoniopropionaldehyde via a coupled transamination-decarboxylation reaction [PMID 12223879]. The participation of 3-dimethylsulfoniopropionaldehyde as a pathway intermediate was verified [PMID 7659747]. The aldehyde is transported to the chloroplast where it is oxidized to DMSP by a dehydrogenase related to plant betaine aldehyde dehydrogenases [PMID 12226341].
